General model for murine embryonic Nkx2-5 transcriptional regulation
Complex cardiac Nkx2-5 gene expression activated by noggin-sensitive enhancers followed by chamber-specific modules. Xuan Chi, et al. Proc Natl Acad Sci U S A. 2005 Sep 20;102(38):13490-13495. PMC1224629, Fig. 6

A general model for murine embryonic Nkx2-5 transcriptional regulation. Nkx2-5 is driven by two groups of enhancers: proximal and distal, both of which are downstream of the BMP-Smad signaling pathway. Earlier on, at the cardiac crescent stages, secreted BMPs from pharyngeal endoderm stimulate Nkx2-5 gene transcription by chromatin remodeling of the proximal enhancers G-S and AR2 in the cardiac crescent (CC) and are required for cardiac commitment and specification. The G-S enhancer is not active in later stages of heart formation, whereas AR2 provides RV expression. Later, during chamber specification, enriched BMP-Smad signaling may activate the distal enhancers, UH5 and UH6, that direct Nkx2-5 gene activity in the atria, ventricles, IVS, and AVC during chamberization.
